Ubiquinone biosynthesis in Pseudomonas putida (strain GB-1)

Class: Cofactor biosynthesis

Member: 3-demethoxyubiquinol 3-hydroxylase, gene coq7 (PputGB1_0457), UniProt B0KK40, EC 1.14.99.60
  a 5-methoxy-2-methyl-3-(all-trans-polyprenyl)benzene-1,4-diol + AH2 + O2 = a 3-demethylubiquinol + A + H2O [RHEA:50908]
  Cofactors: Fe cation
  Location: Cell membrane; Peripheral membrane protein
  Function: Catalyzes the hydroxylation of 2-nonaprenyl-3-methyl-6-methoxy-1,4-benzoquinol during ubiquinone biosynthesis.
  Evidence for the pathway: by sequence model
Member: 4-hydroxybenzoate octaprenyltransferase, gene ubiA (PputGB1_5365), UniProt B0KQB7, EC 2.5.1.39
  all-trans-octaprenyl diphosphate + 4-hydroxybenzoate = 4-hydroxy-3-(all-trans-octaprenyl)benzoate + diphosphate [RHEA:27782]
  Cofactors: Mg(2+)
  Location: Cell inner membrane; Multi-pass membrane protein
  Evidence for the pathway: by sequence model
Member: 3-octaprenyl-4-hydroxybenzoate carboxy-lyase, gene ubiD (PputGB1_5274), UniProt B0KP99, EC 4.1.1.98
  a 4-hydroxy-3-(all-trans-polyprenyl)benzoate + H(+) = a 2-(all-trans-polyprenyl)phenol + CO2 [RHEA:41680]
  Cofactors: prenylated FMN, Mn(2+)
  Location: Cell membrane; Peripheral membrane protein
  Function: Catalyzes the decarboxylation of 3-octaprenyl-4-hydroxy benzoate to 2-octaprenylphenol, an intermediate step in ubiquinone biosynthesis.
  Evidence for the pathway: by sequence model
Member: Ubiquinone/menaquinone biosynthesis C-methyltransferase UbiE, gene ubiE (PputGB1_5061), UniProt B0KM36, EC 2.1.1.163, 2.1.1.201
  a 2-demethylmenaquinol + S-adenosyl-L-methionine = a menaquinol + S-adenosyl-L-homocysteine + H(+) [RHEA:42640]
  a 2-methoxy-6-(all-trans-polyprenyl)benzene-1,4-diol + S-adenosyl-L-methionine = a 5-methoxy-2-methyl-3-(all-trans-polyprenyl)benzene-1,4-diol + S-adenosyl-L-homocysteine + H(+) [RHEA:28286]
  Evidence for the pathway: by sequence model
Member: Ubiquinone biosynthesis O-methyltransferase, gene ubiG (PputGB1_1356), UniProt B0KTX4, EC 2.1.1.222, 2.1.1.64
  a 3-demethylubiquinol + S-adenosyl-L-methionine = a ubiquinol + S-adenosyl-L-homocysteine + H(+) [RHEA:44380]
  a 3-(all-trans-polyprenyl)benzene-1,2-diol + S-adenosyl-L-methionine = a 2-methoxy-6-(all-trans-polyprenyl)phenol + S-adenosyl-L-homocysteine + H(+) [RHEA:31411]
  Function: O-methyltransferase that catalyzes the 2 O-methylation steps in the ubiquinone biosynthetic pathway.
  Evidence for the pathway: by sequence model
Regulator: Probable protein kinase UbiB, gene ubiB (PputGB1_5063), UniProt B0KM38, EC 2.7.-.-
  Location: Cell inner membrane; Multi-pass membrane protein
  Function: Is probably a protein kinase regulator of UbiI activity which is involved in aerobic coenzyme Q (ubiquinone) biosynthesis.
